Organism: Escherichia coli K-12
EC: 1.4.1.4

Function
Involved in oxidoreductase activity. L-glutamate + H(2)O + NADP(+) = 2-oxoglutarate + NH(3) + NADPH.

Reactions catalysed
Hydrogen Ion + NADPH + Ammonia <=> Water + NADP + L-Glutamic acid
Oxoglutaric acid + NADPH + Ammonium + Hydrogen Ion => L-Glutamic acid + Water + NADP
L-Glutamic acid + Water + NADP => Ammonia + Oxoglutaric acid + Hydrogen + NADPH
Ammonia + Oxoglutaric acid + Hydrogen + NADPH <= Water + NADP + L-Glutamic acid

Enzyme or complex: glutamate dehydrogenase (NADP-specific glutamate dehydrogenase, gdhA, UniProt P00370)